Curated chemical-gene interactions, Comparative Toxicogenomics Database
Organism: Apis mellifera

The compound results in increased expression of mRNA:
- NACHRALPHA2, VG (PMID 28402838)
- PKA-C1, PKA-R1 (PMID 31813703)
- ACHE-2 (PMID 23386834)

The compound affects the expression of mRNA:
- GSTD1 (PMID 31813703)

Effects on cell and tissue processes:
- the compound results in decreased acetylcholine catabolic process, in Head (PMID 23386834)
- the compound results in decreased acetylcholine catabolic process, in Intestines (PMID 23386834)
- the compound results in decreased antennal morphogenesis, in Arthropod Antennae (PMID 31813703)
- the compound results in decreased gland morphogenesis, in Exocrine Glands, Acinar Cells (PMID 31813703)
- the compound results in increased grooming behavior (PMID 23386834)
- the compound affects host-mediated regulation of intestinal microbiota composition, in Intestines (PMID 30954834)
- [the compound results in increased negative regulation of hydrolase activity] which results in decreased hydrolase activity, acting on ester bonds, in Intestines (PMID 29889221)
- the compound results in decreased locomotion (PMID 23386834)
- [the compound co-treated with acephate] results in increased negative regulation of hydrolase activity, in Intestines (PMID 29563044)
- [[the compound co-treated with acephate] results in increased negative regulation of hydrolase activity] which results in decreased hydrolysis of alpha-naphthyl acetate, in Intestines (PMID 29563044)
- the compound results in increased negative regulation of hydrolase activity, in Intestines (PMID 29563044, 29889221)
- [the compound results in increased negative regulation of hydrolase activity] which results in decreased hydrolysis of alpha-naphthyl acetate, in Intestines (PMID 29563044)
- the compound results in increased negative regulation of multicellular organism growth, in Body Regions (PMID 31813703)
- the compound results in decreased righting reflex (PMID 23386834)

Compound: Chlorpyrifos (MeSH D004390)
